Organism: Chloroflexus aurantiacus (strain ATCC 29366 / DSM 635 / J-10-fl)

Sub-pathway: AMP from adenine
Step 1 of 1: Adenine phosphoribosyltransferase, gene apt (Caur_0273), UniProt A9WCV7, EC 2.4.2.7
  AMP + diphosphate = 5-phospho-alpha-D-ribose 1-diphosphate + adenine [RHEA:16609]
  Location: Cytoplasm
  Evidence for the pathway: by sequence model

Pathway: AMP biosynthesis via salvage pathway (purine metabolism) in Chloroflexus aurantiacus (strain ATCC 29366 / DSM 635 / J-10-fl).
